6-phospho-D-gluconate
Type: small molecule
Organism: Homo sapiens
Identifier: CHEBI:16863

Curated causal relations that act on it:
1. PGLS (6-phosphogluconolactonase) up-regulates the quantity of 6-phospho-D-gluconate (small molecule) by chemical modification.
  Evidence (PMID 31586547; Homo sapiens): The second enzyme in the oxiPPP, 6-phosphogluconolactonase (PGLS), converts 6PGL to 6-phosphogluconate (6PG).
2. 6-O-phosphono-D-glucono-1,5-lactone (small molecule) up-regulates the quantity of 6-phospho-D-gluconate (small molecule) as its precursor.
  Evidence (PMID 31586547; Homo sapiens): The second enzyme in the oxiPPP, 6-phosphogluconolactonase (PGLS), converts 6PGL to 6-phosphogluconate (6PG).
3. PGD (6-phosphogluconate dehydrogenase, decarboxylating) down-regulates the quantity of 6-phospho-D-gluconate (small molecule) by chemical modification.
  Evidence (PMID 34775382; Homo sapiens): 6 PG undergoes oxidative decarboxylation by 6-phosphogluconate dehydrogenase (6PGD) producing Ru5P and the second NADPH molecule.